Decreased, mevalonate
Key event 805, AOP-Wiki

Level of organisation: Cellular
Component: object mevalonate (CHEBI:25350), action decreased
Upstream events: Inhibition, HMG-CoA reductase
Downstream events: Decreased, cholesterol

Part of:
- HMG-CoA reductase inhibition leading to decreased fertility (AOP 124, as key event)